Putative beta-lactamase HcpC (gene HCPC, UniProt Q9ZKB5, HMDBP12353); also called Cysteine-rich protein C

Organism: Helicobacter pylori J99
EC: 3.5.2.6
Specific function: May hydrolyze 6-aminopenicillinic acid and 7-aminocephalosporanic acid (ACA) derivatives.
Domains: Sel1 (PF08238)

Associated metabolites
7-Aminocephalosporanic acid

Gene Ontology
Biological process: response to antibiotic
Cellular component: extracellular region
Molecular function: beta-lactamase activity

References
PMID 9923682